MNXR189022: Xanthine phosphoribosyltransferase

Reaction: XMP (MNXM1104385) + diphosphate (MNXM11) = 5-phospho-alpha-D-ribose 1-diphosphate (MNXM1104453) + xanthine (MNXM174)
Mass and charge balanced.
EC numbers: 2.4.2.22 (xanthine phosphoribosyltransferase); 2.4.2.8 (hypoxanthine phosphoribosyltransferase)

The same reaction in each source database:
- BiGG XPPT (Xanthine phosphoribosyltransferase): Diphosphate + Xanthosine 5'-phosphate = 5-Phospho-alpha-D-ribose 1-diphosphate + Xanthine
- KEGG R02142 (XMP:pyrophosphate phosphoribosyltransferase): Xanthosine 5'-phosphate + Diphosphate <=> Xanthine + 5-Phospho-alpha-D-ribose 1-diphosphate
- MetaCyc XANPRIBOSYLTRAN-RXN: XMP + diphosphate <= xanthine + 5-phospho-alpha-D-ribose 1-diphosphate
- Rhea 10800: XMP + diphosphate = xanthine + 5-phospho-alpha-D-ribose 1-diphosphate
- SABIO-RK 194: Diphosphate + XMP = 5-Phospho-alpha-D-ribose 1-diphosphate + Xanthine
- ModelSEED rxn01544 (XMP:pyrophosphate phosphoribosyltransferase; 5-phospho-alpha-D-ribose-1-diphosphate:xanthine phospho-D-ribosyltransferase; 9-(5-phospho-beta-D-ribosyl)xanthine:diphosphate 5-phospho-alpha-D-ribosyltransferase; R02142; XMP pyrophosphorylase; XMP:diphosphate 5-phospho-alpha-D-ribosyltransferase; Xan phosphoribosyltransferase; xanthine phosphoribosyltransferase; xanthine-guanine phosphoribosyltransferase; xanthinephosphoribosyltransferase; xanthosine 5'-phosphate pyrophosphorylase; xanthylate pyrophosphorylase; xanthylic pyrophosphorylase): PPi + H+ + XMP = PRPP + XAN
- ModelSEED rxn33365 (XMP:pyrophosphate phosphoribosyltransferase; 5-phospho-alpha-D-ribose-1-diphosphate:xanthine phospho-D-ribosyltransferase; 9-(5-phospho-beta-D-ribosyl)xanthine:diphosphate 5-phospho-alpha-D-ribosyltransferase; XMP pyrophosphorylase; XMP:diphosphate 5-phospho-alpha-D-ribosyltransferase; Xan phosphoribosyltransferase; rxn698_r; xanthine phosphoribosyltransferase; xanthine-guanine phosphoribosyltransferase; xanthinephosphoribosyltransferase; xanthosine 5'-phosphate pyrophosphorylase; xanthylate pyrophosphorylase; xanthylic pyrophosphorylase): PRPP + XAN = PPi + H+ + XMP
- VMH HMR_4664: Xanthine + 5-Phospho-alpha-D-ribose 1-diphosphate => Diphosphate + Xanthosine 5-phosphate
- VMH XPPT: Xanthine + 5-Phospho-alpha-D-ribose 1-diphosphate => Diphosphate + Xanthosine 5-phosphate
- VMH XPPTr: Diphosphate + Xanthosine 5-phosphate => Xanthine + 5-Phospho-alpha-D-ribose 1-diphosphate
